Pik3r1: innate immunity interactions
Curated in InnateDB. Organism: Mus musculus.

Cd300lf physically associates with Pik3r1 (physical association; Pik3r1 DNA). anti tag coimmunoprecipitation, pro-b cell, peripheral blood, PMID 19561101
Fyn, Lat, Lyn and Pik3r1 forms a complex (complex assembly; Pik3r1 DNA). cosedimentation through density gradient, mast cell, bone marrow, PMID 12089510
Gab2 physically associates with Pik3r1 (physical association; Pik3r1 DNA). anti bait coimmunoprecipitation, mast cell, bone marrow, PMID 12089510
Ms4a2 physically associates with Pik3r1 (physical association; Ms4a2 DNA, Pik3r1 DNA). pull down, mononuclear cell, bone marrow, PMID 15355979
Pparg physically associates with Pik3r1 promoter (physical association; Pik3r1 DNA). chromatin immunoprecipitation array, fibroblast, embryonic fibroblast cell line, PMID 24859974